Curated chemical-gene interactions, Comparative Toxicogenomics Database
Organism: Homo sapiens

Interactions in context:
- the compound binds to and results in increased activity of ESR1 protein (PMID 17762842)

Compound: 6,7-dihydro-1,1,2,3,3-pentamethyl-4-(5H)indanone (MeSH C110694)
